Left side:
- ent-kaur-16-en-19-oate: CHEBI:57297; formula C20H29O2, charge -1; SMILES C=C1C[C@@]23CC[C@H]4[C@@](C)(CCC[C@@]4(C)C(=O)[O-])[C@@H]2CC[C@@H]1C3
- 4 x reduced [2Fe-2S]-[ferredoxin]: GENERIC:10001; reactive part [2Fe-2S](1+) (CHEBI:33738)
- 4 x H(+) [hydron]: CHEBI:15378; formula H, charge 1; SMILES [H+]
- 2 x O2 [dioxygen]: CHEBI:15379; formula O2, charge 0; SMILES O=O
Right side:
- gibberellin A12 aldehyde [gibberellin A12 aldehyde(1−)]: CHEBI:57432; formula C20H27O3, charge -1; SMILES C=C1C[C@]23C[C@H]1CC[C@H]2[C@]1(C)CCC[C@@](C)(C(=O)[O-])[C@H]1[C@@H]3C=O
- 4 x oxidized [2Fe-2S]-[ferredoxin]: GENERIC:10000; reactive part [2Fe-2S](2+) (CHEBI:33737)
- 3 x H2O [water]: CHEBI:15377; formula H2O, charge 0; SMILES O
Reaction SMILES (left to right): [H][C@]12CC[C@]34CC(=C)[C@H](CC[C@@]3([H])[C@]1(C)CCC[C@@]2(C)C(=O)[O-])C4.S1[Fe]S[Fe+]1.S1[Fe]S[Fe+]1.S1[Fe]S[Fe+]1.S1[Fe]S[Fe+]1.O=O.O=O.[H+].[H+].[H+].[H+]>>[H][C@]12CC[C@]3([H])[C@](CC1=C)(C2)[C@@H](C=O)[C@@]1([H])[C@@]3(C)CCC[C@@]1(C)C(=O)[O-].S1[Fe+]S[Fe+]1.S1[Fe+]S[Fe+]1.S1[Fe+]S[Fe+]1.S1[Fe+]S[Fe+]1.[H]O[H].[H]O[H].[H]O[H]
Status: approved, chemically balanced.

Literature: PMID:27842068, PMID:27934361

These participants make up RHEA:13921: ent-kaur-16-en-19-oate + 4 reduced [2Fe-2S]-[ferredoxin] + 2 O2 + 4 H(+) = gibberellin A12 aldehyde + 4 oxidized [2Fe-2S]-[ferredoxin] + 3 H2O
Comment: Multi-step reaction: RHEA:61548 + RHEA:61552
